4-anisaldehyde
Homo sapiens, Comparative Toxicogenomics Database, MeSH C024896

4-anisaldehyde results in increased activity of protein:
- TRPA1 (PMID 21591660)
